4,4'-dichlorodiphenyl sulfone
Xenopus laevis, Comparative Toxicogenomics Database, MeSH C034224

Interactions in context:
- 4,4'-dichlorodiphenyl sulfone inhibits the reaction [[6-fluorotestosterone co-treated with Norgestrel] binds to and results in increased activity of AR.L protein] (PMID 33049310)
- 4,4'-dichlorodiphenyl sulfone binds to and results in increased activity of ESR1.L protein (PMID 33049310)
- 4,4'-dichlorodiphenyl sulfone binds to and results in increased activity of ESR2.L protein (PMID 33049310)
- 4,4'-dichlorodiphenyl sulfone binds to and results in increased activity of THRA.L protein (PMID 33049310)
